Category: fermitin
Organism: Homo sapiens
Source: HGNC, functional category of intercellular communication
Parent category: intracellular intercellular related

Members (3):
1. FERMT1, FERMT2, FERMT3